Relations of Homo sapiens ASMER1 in Comparative Toxicogenomics Database, through Pathway Commons

ASMER1 is affected by Aflatoxin B2 alpha [PMID 30157460]; benzo[e]pyrene [PMID 30157460]; methapyrilene [PMID 30157460].